Source: MetaCyc pathway diagram

Processes:
1. gibberellin A12 + O2 + 2-oxoglutarate => succinate + GA15 + CO2
   catalysed by: gibberellin 20-oxidase; GA20OX
2. GA15 + 2-oxoglutarate + O2 => CO2 + H2O + succinate + gibberellin A24
   catalysed by: gibberellin 20-oxidase; GA20OX
3. 2-oxoglutarate + O2 + gibberellin A24 => gibberellin A25 + H+ + succinate + CO2
   catalysed by: gibberellin 20-oxidase
4. O2 + 2-oxoglutarate + gibberellin A25 => gibberellin A13 + CO2 + succinate
   catalysed by: gibberellin 2β,3β-hydroxylase
5. gibberellin A24 + 2-oxoglutarate + O2 => 2 CO2 + gibberellin A9 + H+ + succinate
   catalysed by: gibberellin 20-oxidase; GA20OX
6. gibberellin A9 + 2-oxoglutarate + O2 => succinate + CO2 + gibberellin A4
   catalysed by: gibberellin 3-oxidase; gibberellin 2β,3β-hydroxylase; gibberellin 3-oxidase (multifunctional); GA3OX
7. O2 + 2-oxoglutarate + gibberellin A24 => CO2 + gibberellin A36 + succinate
   catalysed by: gibberellin 2β,3β-hydroxylase; GA3OX

This is the pathway gibberellin biosynthesis I (non C-3, non C-13 hydroxylation)

Identifier: PWY-5070
